One subsystem of Jerby2010_Liver_Metabolism (BioModels MODEL1009150002), a genome-scale metabolic model of an unnamed organism: 2 reactions and 4 genes.

1. Heme oxygenase 1, EC 1.14.99.3
   5 H+ + 3 Nicotinamide adenine dinucleotide phosphate - reduced + 3 O2 + Protoheme -> Biliverdin + Carbon monoxide + Fe2+ + 3 H2O + 3 Nicotinamide adenine dinucleotide phosphate  (cytoplasm)
   Genes: (3162.1) or (3163.1)

2. Nad(p)h biliverdin reductase, EC 1.3.1.24
   Biliverdin + H+ + Nicotinamide adenine dinucleotide phosphate - reduced -> Bilirubin + Nicotinamide adenine dinucleotide phosphate  (cytoplasm)
   Genes: (645.1) or (644.1)

Genes: 645.1, 644.1, 3162.1, 3163.1

Subsystem: Heme Degradation